Pathway figure: Anterograde communication pathways regulating gene transcription in yeast
Paper: Mitochondria–cytosol–nucleus crosstalk: learning from Saccharomyces cerevisiae. Nicoletta Guaragnella, et al. FEMS Yeast Res. 2018 Dec;18(8):foy088. PMC6110143, F1

Caption: Anterograde communication pathways regulating gene transcription in yeast. Key yeast genes and proteins involved in the transcriptional regulatory network of signaling pathways among the nucleus, the cytoplasm and mitochondria (see text for details). The nucleus regulates biosynthesis and function of mitochondria through anterograde pathways (red lines), which are also sensitive to carbon and nitrogen sources. Glucose and preferred nitrogen sources activate PKA and TOR kinases and inhibit Snf1. Rim15 and of Mig1 are regulated by shuttling between nucleus and cytoplasm. Anterograde regulation control the transcription of genes encoding proteins destined to mitochondria (red dashed lines). Nuclear genes highlighted in red are upregulated by the bolded transcription factors located above them. Cat8 and Adr1 can also regulate activation of RTG-dependent retrograde communication pathway (see Fig. , blue line).
